Organism: Escherichia coli K-12 MG1655
General function: protein secretion by the type II secretion system
Specific function: Involved in a type II secretion system (T2SS, formerly general secretion pathway, GSP) for the export of proteins.

Pathways
Operon: General Secretory pathway (PW000992)

Gene Ontology
Function: integral component of membrane; plasma membrane; protein secretion by the type II secretion system; protein transporter activity; type II protein secretion system complex

Protein: Putative type II secretion system protein C (gspC, b3324, UniProt P45757)